An enzyme class
Reactions measured:
- ATP + CO2 + 7,8-Diaminononanoate <-> ADP + Phosphate + Dethiobiotin

EC 6.3.3.3, dethiobiotin synthase (SABIO-RK enzyme)
Other names: 7,8-diaminononanoate:carbon-dioxide cyclo-ligase (ADP-forming); desthiobiotin synthase
Class: Ligases > Forming carbon-nitrogen bonds > Cyclo-ligases